PathWhiz activation and inhibition between small molecules and other elements

Guanine inhibits (-) Promoter
Hypoxanthine inhibits (-) Promoter
L-Glutamic acid activates (+) L-Glutamic acid
Ras activates (+) RAF
RAF activates (+) MEK
MEK activates (+) MAPK
Akt inhibits (-) FOXO
[Guanosine triphosphate:Gαi/o] inhibits (-) Adenylyl cyclase
[Guanosine triphosphate:Gαi/o] activates (+) Ras
[Guanosine triphosphate:Gαi/o] activates (+) PI3K
PI3K activates (+) Rac
[Guanosine triphosphate:Gα12/13] activates (+) Rho
[Guanosine triphosphate:Gαq/11] activates (+) PLC
1,2-Diacyl-sn-glycerol activates (+) PKC
Calcium activates (+) PKC
PKC activates (+) NF-κB
Symmetric dimethylarginine activates (+) HDL
MAPK activates (+) JNK
Guanosine triphosphate inhibits (-) Cyclic di-3',5'-guanylate
Calcium activates (+) Calcium
IP3 activates (+) Calcium
Water activates (+) PIP2
PIP2 activates (+) Diacylglycerol
Inositol 1,4,5-trisphosphate activates (+) Calcium
PIP2 activates (+) PIP3
PIP2 activates (+) DG
DG activates (+) [DG:PKC:Calcium]
Calcium activates (+) [DG:PKC:Calcium]
Guanosine triphosphate activates (+) Guanosine diphosphate
A-Ketoglutaric acid oxime activates (+) Oxoglutaric acid
L-Glutamine activates (+) Oxoglutaric acid
NAD activates (+) NAD-dependent protein lipoamidase sirtuin
NAD activates (+) Poly [ADP-ribose] polymerase
Citric acid activates (+) Nitric oxide
PIP2(18:1(11Z)/20:3(8Z,11Z,14Z)) activates (+) Inositol 1,3,4-trisphosphate
PIP2(16:0/16:2(9Z,12Z)) activates (+) Inositol 1,3,4-trisphosphate
Inositol 1,3,4-trisphosphate activates (+) Calcium
PIP2(16:0/16:2(9Z,12Z)) activates (+) Inositol 1,4,5-trisphosphate
PIP2(16:0/20:3(8Z,11Z,14Z)) activates (+) Inositol 1,4,5-trisphosphate
Water activates (+) PIP2(16:0/20:3(8Z,11Z,14Z))
Ionomycin activates (+) Calcium
Angiotensin I activates (+) Angiotensin II
Angiotensin II activates (+) Aldosterone
Angiotensin II activates (+) Vasopressin
Calcium activates (+) Insulin
Active Metabolite of Clopidogrel inhibits (-) Adenosine diphosphate
Adenylyl cyclase activates (+) cAMP
Ibuprofen inhibits (-) Hydroxide
Ibuprofen inhibits (-) Peroxynitrite
Ibuprofen inhibits (-) Nitric oxide
UR-4501 inhibits (-) Adenosine diphosphate
D-Glucose activates (+) cAMP
tRNA(Trp) activates (+) ρ-independent terminator
Guanosine 3'-diphosphate 5'-triphosphate inhibits (-) Promoter
Small regulatory RNA inhibits (-) Promoter
Small regulatory RNA inhibits (-) probable carnitine operon oxidoreductase CaiA
tRNA(Leu) activates (+) ρ-independent terminator
Guanosine 3'-diphosphate 5'-triphosphate activates (+) Promoter
DicF small regulatory RNA inhibits (-) xylose divergent operon transcriptional activator
HYPUSINE EUKARYOTIC INITIATION ELONGATION FACTOR 5A1 activates (+) MYC RNA messaggero